decamethrin
Nilaparvata lugens, Comparative Toxicogenomics Database, MeSH C017180

Decamethrin results in increased expression of:
- VG (PMID 27876748)

Effects on cell and tissue processes:
- [decamethrin results in increased expression of VG] which results in increased reproduction (PMID 27876748)
- decamethrin results in increased reproduction (PMID 27876748)
